# SNX3
Organism: Homo sapiens
Identifier: O60493
Protein name: Sorting nexin-3

Regulation collected from pathway and interaction resources:
Binding partners, no direction known: ABL1 [DOMINO, SPIKE; PMID 17474147]; CRK [DOMINO, SPIKE; PMID 17474147]; FYN [DOMINO, SPIKE; PMID 17474147]; GRB2 [DOMINO, SPIKE; PMID 17474147]; NCK1 [DOMINO, SPIKE; PMID 17474147]; SRC [DOMINO, SPIKE; PMID 17474147]; STX11 [HPRD, SPIKE; PMID 16169070]; VPS35 [HINT, Lit-BM-17; PMID 22673115, 24344282, 27889239, 33961781, 35271311]

Intercellular roles and location: intracellular